4-nonylphenol
Ursus maritimus, Comparative Toxicogenomics Database, MeSH C041594

4-nonylphenol results in increased activity of protein:
- NR1I2 (PMID 25680588)
